Menaquinone biosynthesis in Geobacillus kaustophilus

Class: Quinol/quinone metabolism

Member: o-succinylbenzoate synthase, gene menC, UniProt B1A612, EC 4.2.1.113, 5.1.1.-
  (1R,6R)-6-hydroxy-2-succinyl-cyclohexa-2,4-diene-1-carboxylate = 2-succinylbenzoate + H2O [RHEA:10196]
  N-acetyl-D-methionine = N-acetyl-L-methionine [RHEA:59960] PMID:25875730
  N-acetyl-D-phenylalanine = N-acetyl-L-phenylalanine [RHEA:62772]
  Cofactors: a divalent metal cation
  Evidence for the pathway: by sequence model
